Organism: Chitinophaga pinensis DSM 2588
Source: RegPrecise 3
Regulator type: Transcription factor
Size: 2 genes in 1 operons
Method: comparative genomics reconstruction; positions are relative to the first gene's start codon

Regulated operons:
- COG1670-PF00583. Site: AATTGGACTAT-(12)-AATTGGACTAT-(4)-GTAATCCAATG at -221 (score 12.3). Genes: COG1670 (Cpin_2638): GCN5-related N-acetyltransferase; PF00583 (Cpin_2639): GCN5-related N-acetyltransferase.

Regulon: PdxW regulon
Biological process: Pyridoxine/pyridoxal homeostasis
Effector: Pyridoxal-5-phosphate
Regulator family: GntR/MocR
Regulator locus tag: Cpin_2637
Regulog: PdxW - Sphingobacteria
